EC 2.5.1.29: geranylgeranyl diphosphate synthase (BRENDA) (part 3 of 8)
Reaction: (2E,6E)-farnesyl diphosphate + isopentenyl diphosphate = diphosphate + geranylgeranyl diphosphate

Protein in Sulfolobus acidocaldarius: studied in [Ohnuma 1996, Ohnuma 1998, Ohnuma 1997a, Ohto 1998, Fukusaki 2003, Hirooka 2000, Ohnuma 1997b]; type I enzyme [Noike 2009]; gds (P39464) [Ohnuma 1994]
Natural substrates and products in Sulfolobus acidocaldarius: geranyl diphosphate + 2 isopentenyl diphosphate -> geranylgeranyl diphosphate + 2 diphosphate [Ohnuma 1998, Ohnuma 1997a]; (2E,6E)-farnesyl diphosphate + isopentenyl diphosphate -> diphosphate + geranylgeranyl diphosphate (biosynthesis of geranylgeranyl diphosphate, a precursor for the ether-linked lipids) [Ohnuma 1994]
Substrates and products in Sulfolobus acidocaldarius: (2E)-3,7-dimethyl-2-octenyl diphosphate + isopentenyl diphosphate -> ? (62% of activity with geranyl diphosphate) [Ohnuma 1998]; (2E)-3-methyl-2,6-heptadienyl diphosphate + isopentenyl diphosphate -> ? (24% of activity with geranyl diphosphate) [Ohnuma 1998]; (2E)-3-methyl-2-butenyl diphosphate + isopentenyl diphosphate -> ? (21.5% of activity with geranyl diphosphate) [Ohnuma 1998]; (2E)-3-methyl-2-hexenyl diphosphate + isopentenyl diphosphate -> ? (95% of activity with geranyl diphosphate) [Ohnuma 1998]; (2E)-3-methyl-2-pentenyl diphosphate + isopentenyl diphosphate -> ? (63% of activity with geranyl diphosphate) [Ohnuma 1998]; (E,E)-farnesyl diphosphate + isopentenyl diphosphate -> diphosphate + geranylgeranyl diphosphate [Ohnuma 1998, Noike 2009]; dimethylallyl diphosphate + 3 isopentenyl diphosphate -> geranylgeranyl diphosphate + 3 diphosphate [Ohnuma 1998, Ohnuma 1997b]; geranyl diphosphate + 2 isopentenyl diphosphate -> geranylgeranyl diphosphate + 2 diphosphate (product: main product) [Ohnuma 1997a]; (2E,6E)-farnesyl diphosphate + isopentenyl diphosphate -> diphosphate + geranylgeranyl diphosphate ((2Z,6E)-farnesyl diphosphate is not a substrate. Dimethylallyl diphosphate, geranyl diphosphate, and (2E,6E)-farnesyl diphosphate are good substrates, with maximal activity for dimethylallyl diphosphate) [Ohnuma 1994]; (2E,6E)-farnesyl diphosphate + isopentenyl diphosphate -> diphosphate + geranylgeranyl diphosphate (dimethylallyl diphosphate, geranyl diphosphate, and (2E,6E)-farnesyl diphosphate are, in decreasing order of activity, acceptable as allylic substrates to produce geranylgeranyl diphosphate. When dimethylallyl diphosphate or geranyl diphosphate are the allylic substrates, a significant amount of mixture of the products is shorter than geranylgeranyl diphosphate. (2Z,6E)-farnesyl diphosphate is not a substrate) [Ohnuma 1994]; dimethylallyl diphosphate + 3 isopentenyl diphosphate -> geranylgeranyl diphosphate + 3 diphosphate (dimethylallyl diphosphate, geranyl diphosphate, and (2E,6E)-farnesyl diphosphate are good substrates, with maximal activity for dimethylallyl diphosphate) [Ohnuma 1994]; dimethylallyl diphosphate + 3 isopentenyl diphosphate -> geranylgeranyl diphosphate + 3 diphosphate (dimethylallyl diphosphate, geranyl diphosphate, and (2E,6E)-farnesyl diphosphate are, in decreasing order of activity, acceptable as allylic substrates to produce geranylgeranyl diphosphate. When dimethylallyl diphosphate or geranyl diphosphate are the allylic substrates, a significant amount of mixture of the products is shorter than geranylgeranyl diphosphate. (2Z,6E)-farnesyl diphosphate is not a substrate) [Ohnuma 1994]
Substrates and products in Sulfolobus acidocaldarius: geranyl diphosphate + 2 isopentenyl diphosphate -> geranylgeranyl diphosphate + 2 diphosphate (dimethylallyl diphosphate, geranyl diphosphate, and (2E,6E)-farnesyl diphosphate are good substrates, with maximal activity for dimethylallyl diphosphate) [Ohnuma 1994]; geranyl diphosphate + 2 isopentenyl diphosphate -> geranylgeranyl diphosphate + 2 diphosphate (dimethylallyl diphosphate, geranyl diphosphate, and (2E,6E)-farnesyl diphosphate are, in decreasing order of activity, acceptable as allylic substrates to produce geranylgeranyl diphosphate. When dimethylallyl diphosphate or geranyl diphosphate are the allylic substrates, a significant amount of mixture of the products is shorter than geranylgeranyl diphosphate. (2Z,6E)-farnesyl diphosphate is not a substrate) [Ohnuma 1994]; (2E,6E)-farnesyl diphosphate + isopentenyl diphosphate -> diphosphate + geranylgeranyl diphosphate (the wild-type enzyme produces mostly 87% geranylgeranyl diphosphate. The mutant enzymes F77G, F77G/H114A, F77G/H114G, H114A, and H114G give C30, C45, C50, C30 and C40 as the main long product, respectively) [Hirooka 2000]; (2E,6E)-farnesyl diphosphate + isopentenyl diphosphate -> geranylgeranyl diphosphate + diphosphate [Ohnuma 1997b]; geranyl diphosphate + 2 isopentenyl diphosphate -> geranylgeranyl diphosphate + 2 diphosphate [Ohnuma 1997b]
KM in Sulfolobus acidocaldarius: kinetic constants of mutant enzymes [Ohnuma 1997b]; 0.000361 mM for isopentenyl diphosphate (pH 5.8, 55°C, wild-type enzyme) [Ohnuma 1997b]; 0.00072 mM for geranyl diphosphate (pH 5.8, 55°C, wild-type enzyme) [Ohnuma 1997b]; 0.0018 mM for (2E,6E)-farnesyl diphosphate (pH 5.8, 55°C, wild-type enzyme) [Ohnuma 1997b]; 0.0065 mM for dimethylallyl diphosphate (pH 5.8, 55°C, wild-type enzyme) [Ohnuma 1997b]
Specific activity in Sulfolobus acidocaldarius: 0.0087 µmol/min/mg (pH and temperature not specified in the publication) [Ohnuma 1994]
Function in Sulfolobus acidocaldarius: physiological function (biosynthesis of geranylgeranyl diphosphate, a precursor for the ether-linked lipids) [Ohnuma 1994]
Variants in Sulfolobus acidocaldarius: D170E/M171P/I172A/S173M (no activity with dimethylallyl diphosphate, low activity with geranyl diphosphate) [Ohnuma 1998]; D170E/M171P/I172A/S173M (mutant enzyme shows considerably lower activity toward primer substrates with a short prenyl chain, DMAPP and GPP, than the wild-type enzyme) [Ohnuma 1998]; D170E/M171P/I172A/S173R (low activity with dimethylallyl diphosphate, approx. 60% of wild-type activity with geranyl diphosphate) [Ohnuma 1998]; D170E/M171P/I172R/S173V (no activity with dimethylallyl diphosphate, low activity with geranyl diphosphate) [Ohnuma 1998]; D170E/M171P/I172R/S173V (mutant enzyme shows considerably lower activity toward primer substrates with a short prenyl chain, DMAPP and GPP, than the wild-type enzyme. Scarcely accepts DMAPP as an allylic substrate. The mutant enzyme can not catalyze condensation of 3,7,ll-trimethyl-2,6,10,14-heptadecatetraenyl diphosphate with isopentenyl diphosphate. Does not accept short allylic substrates but forms products with the same length as those of the wild-type enzyme) [Ohnuma 1998]; M171P (low activity with dimethylallyl diphosphate, approx. 50% of wild-type activity with geranyl diphosphate) [Ohnuma 1998]; M171P/I172R (no activity with dimethylallyl diphosphate, low activity with geranyl diphosphate) [Ohnuma 1998]; M171P/S173V (very low activity with dimethylallyl diphosphate, approx. 50% of wild-type activity with geranyl diphosphate) [Ohnuma 1998]; the sequence between position 77 and position 86 of geranylgeranyl diphosphate synthase has been replaced with the corresponding sequences of farnesyl diphosphate synthase from human, rat, Arabidopsis thaliana and Saccharomyces cerevisiae [Ohnuma 1997a]; I147A (no change in chain length of product) [Noike 2009]; I147A/S148A (no change in chain length of product) [Noike 2009]; I147F (mutant does not accept farnesyl diphosphate as the allylic substrate, indicating a change in product specificity into that of farnesyl diphosphate synthase) [Noike 2009]; I147G (elongation in the chain length of product) [Noike 2009]; S148A (no change in chain length of product) [Noike 2009]; S148F (mutant does not accept farnesyl diphosphate as the allylic substrate, indicating a change in product specificity into that of farnesyl diphosphate synthase) [Noike 2009]; S148G (slight elongation in the chain length of product) [Noike 2009]; S148H (mutant does not accept farnesyl diphosphate as the allylic substrate, indicating a change in product specificity into that of farnesyl diphosphate synthase) [Noike 2009]
Variants in Sulfolobus acidocaldarius: F77G (C30-prenyl diphosphate is the main long product) [Hirooka 2000]; F77G/H114A (C45-prenyl diphosphate is the main long product) [Hirooka 2000]; F77G/H114G (although its activity is approximately 2-5% of the wild-type, this double-mutated enzyme exhibits a detectable activity and a thermostability to resist 15 h of heat treatment at 55°C. C50-prenyl diphosphate is the main long product) [Hirooka 2000]; H114A (C30-prenyl diphosphate is the main long product) [Hirooka 2000]; H114G (C40-prenyl diphosphate is the main long product) [Hirooka 2000]
Subunits in Sulfolobus acidocaldarius: x * 36800, SDS-PAGE [Fukusaki 2003]; x * 36873, calculated from sequence [Ohnuma 1994]
Molecular weight in Sulfolobus acidocaldarius: 36800 Da (x * 36800, SDS-PAGE) [Fukusaki 2003]; 36873 Da (x * 36873, calculated from sequence) [Ohnuma 1994]
pH optimum in Sulfolobus acidocaldarius: 5.8 [Ohnuma 1994]; 5.9 [Ohnuma 1994]; 5.8 (assay at) [Hirooka 2000, Ohnuma 1997b]
Temperature optimum in Sulfolobus acidocaldarius: 55 °C (assay at) [Hirooka 2000, Ohnuma 1997b]
Thermal stability in Sulfolobus acidocaldarius: 60-70 °C (100 min, most of the activity remains) [Ohnuma 1994]; 60-70 °C (100 min, most of the activity for geranylgeranyl synthase remains even after heating at 60 to 70°C for 100 min) [Ohnuma 1994]; 90 °C (10 min, 90% loss of activity) [Ohnuma 1994]; 90 °C (10 min, 90% of the enzyme activity is lost) [Ohnuma 1994]
Cloning in Sulfolobus acidocaldarius: expression in Saccharomyces cerevisiae [Ohnuma 1996]; overexpression of maltose-binding protein-fusion protein or glutathion S-transferase-fusion protein in Escherichia coli [Ohto 1998]; introduction into Chlamydomonas reinhardtii chloroplast. Heat treatment abolishes the prenyltransferase activity of the wild strain, bit the activity f the transformant remains [Fukusaki 2003]
Purification in Sulfolobus acidocaldarius: recombinant enzyme [Ohto 1998]; partial [Ohnuma 1994]
Names used in Sulfolobus acidocaldarius: geranylgeranyl diphosphate synthase [Ohnuma 1998]; geranylgeranyl pyrophosphate synthase [Fukusaki 2003]; GGPP synthase [Ohnuma 1994, Ohnuma 1997b]; Saci_0092 (locus name) [Ohnuma 1994]; GGPS [Hirooka 2000]

Protein in Corynebacterium glutamicum: gene crtE [Heider 2014]
Natural substrates and products in Corynebacterium glutamicum: (2E,6E)-farnesyl diphosphate + isopentenyl diphosphate -> diphosphate + geranylgeranyl diphosphate [Heider 2014]
Substrates and products in Corynebacterium glutamicum: the enzyme also shows the activity of EC 2.5.1.1 and EC 2.5.1.10, with substrate dimethylallyl diphosphate and isopentenyl diphosphate or geranyl diphosphate and isopentenyl diphosphate, respectively. IdsA shows the highest catalytic efficiency with dimethylallyl diphosphate and isopentenyl diphosphate [Heider 2014]; the enzyme also shows the activity of EC 2.5.1.1 and EC 2.5.1.10, with substrate dimethylallyl diphosphate and isopentenyl diphosphate or geranyl diphosphate and isopentenyl diphosphate, respectively. The catalytic efficiency of CrtE is highest with geranyl diphosphate and IPP [Heider 2014]
Metals and ions in Corynebacterium glutamicum: Mg2+ (required as cofactors) [Heider 2014]
Activators (+) in Corynebacterium glutamicum: no effect by Triton X-100 and Tween-20 [Heider 2014]
Inhibitors (-) in Corynebacterium glutamicum: K+ (inhibitory at 50-400 mM) [Heider 2014]
KM in Corynebacterium glutamicum: 0.005 mM for isopentenyl diphosphate (pH 7.5, 30°C, recombinant His-tagged enzyme) [Heider 2014]; 0.006 mM for (2E,6E)-farnesyl diphosphate (pH 7.5, 30°C, recombinant His-tagged enzyme) [Heider 2014]; 0.008 mM for isopentenyl diphosphate (pH 7.5, 30°C, recombinant His-tagged enzyme) [Heider 2014]; 0.02 mM for (2E,6E)-farnesyl diphosphate (pH 7.5, 30°C, recombinant His-tagged enzyme) [Heider 2014]
kcat in Corynebacterium glutamicum: 0.02 s-1 for isopentenyl diphosphate (pH 7.5, 30°C, recombinant His-tagged enzyme) [Heider 2014]; 0.1 s-1 for (2E,6E)-farnesyl diphosphate (pH 7.5, 30°C, recombinant His-tagged enzyme) [Heider 2014]; 0.4 s-1 for (2E,6E)-farnesyl diphosphate (pH 7.5, 30°C, recombinant His-tagged enzyme) [Heider 2014]; 1.1 s-1 for isopentenyl diphosphate (pH 7.5, 30°C, recombinant His-tagged enzyme) [Heider 2014]
kcat/KM in Corynebacterium glutamicum: 3 mM-1 s-1 for isopentenyl diphosphate (pH 7.5, 30°C, recombinant His-tagged enzyme) [Heider 2014]; 11 mM-1 s-1 for (2E,6E)-farnesyl diphosphate (pH 7.5, 30°C, recombinant His-tagged enzyme) [Heider 2014]; 34 mM-1 s-1 for (2E,6E)-farnesyl diphosphate (pH 7.5, 30°C, recombinant His-tagged enzyme) [Heider 2014]; 140 mM-1 s-1 for isopentenyl diphosphate (pH 7.5, 30°C, recombinant His-tagged enzyme) [Heider 2014]
Function in Corynebacterium glutamicum: evolution (phylogenetic analysis of characterized and putative prenyltransferases, overview) [Heider 2014]; malfunction (crtE overexpression compensates for the lack of IdsA, whereas plasmid-borne overexpression of ispB does not) [Heider 2014]; metabolism (both Corynebacterium glutamicum enzymes, IdsA and CrtE, catalyze prenyl transfer with isopentenyl diphosphate (IPP), dimethylallyl diphosphate, geranyl diphosphate and farnesyl phosphate as substrates. The enzymes are part of the carotenoid biosynthesis pathway, but CrtE is not required for carotenogenesis in Corynebacterium glutamicum. IdsA shows the highest catalytic efficiency with dimethylallyl diphosphate and IPP, whereas the catalytic efficiency of CrtE is highest with geranyl diphosphate and IPP) [Heider 2014]; physiological function (IdsA is the major GGPPS of Corynebacterium glutamicum) [Heider 2014]; physiological function (IdsA is the major GGPPS of Corynebacterium glutamicum. CrtE overexpression compensates for the lack of IdsA, whereas plasmid-borne overexpression of ispB does not) [Heider 2014]
Variants in Corynebacterium glutamicum: combined overexpression of idsA and the IPP isomerase gene idi in the absence of crtE leads to a very high decaprenoxanthin titer [Heider 2014]; generation of gene idsA-deficient Corynebacterium glutamicum cells. Combined overexpression of idsA and the IPP isomerase gene idi in the absence of crtE leads to a very high decaprenoxanthin titer [Heider 2014]
Subunits in Corynebacterium glutamicum: homodimer (2 * 41800, recombinant His-tagged enzyme, SDS-PAGE) [Heider 2014]; homotetramer (4 * 39600, recombinant His-tagged enzyme, SDS-PAGE) [Heider 2014]
Molecular weight in Corynebacterium glutamicum: 39600 Da [Heider 2014]; 41800 Da [Heider 2014]; 84000 Da (recombinant His-tagged enzyme, gel filtration) [Heider 2014]; 158000 Da (recombinant His-tagged enzyme, gel filtration) [Heider 2014]
pH optimum in Corynebacterium glutamicum: 7.5 (assay at) [Heider 2014]
Temperature optimum in Corynebacterium glutamicum: 25 °C [Heider 2014]; 30-35 °C [Heider 2014]
Thermal stability in Corynebacterium glutamicum: 40 °C (temperatures of 40°C and higher lead to a complete loss of activity for CrtE) [Heider 2014]; 40 °C (temperatures of 40°C and higher lead to a loss of 80% of activity for IdsA) [Heider 2014]; 50 °C (temperatures of 40°C and higher lead to a complete loss of activity for IdsA) [Heider 2014]
Cloning in Corynebacterium glutamicum: gene crtE, recombinant overexpression of N-terminally His-tagged enzyme in Escherichia coli strain BL21(DE3), overexpression in gene idsA-deficient Corynebacterium glutamicum cells [Heider 2014]; gene idsA, recombinant overexpression of N-terminally His-tagged enzyme in Escherichia coli strain BL21(DE3) [Heider 2014]
Purification in Corynebacterium glutamicum: recombinant N-terminally His-tagged enzyme from Escherichia coli strain BL21(DE3) by nickel affinity chromatography and gel filtration to homogeneity [Heider 2014]
Application in Corynebacterium glutamicum: synthesis (enzyme IdsA is a target for metabolic engineering of carotenoid production in Corynebacterium glutamicum) [Heider 2014]
Names used in Corynebacterium glutamicum: CrtE [Heider 2014]; geranylgeranyl pyrophosphate synthase [Heider 2014]; GGPP synthase [Heider 2014]; IdsA [Heider 2014]

Protein in Eucommia ulmoides: EUFPS2 (Q94IE8), EUFPS1 (Q94IE9) [Kajiura 2017]
Natural substrates and products in Eucommia ulmoides: (2E,6E)-farnesyl diphosphate + isopentenyl diphosphate -> diphosphate + geranylgeranyl diphosphate [Kajiura 2017]; dimethylallyl diphosphate + isopentenyl diphosphate -> diphosphate + geranyl diphosphate [Kajiura 2017]; geranyl diphosphate + isopentenyl diphosphate -> diphosphate + (2E,6E)-farnesyl diphosphate [Kajiura 2017]
Substrates and products in Eucommia ulmoides: (2E,6E)-farnesyl diphosphate + isopentenyl diphosphate -> diphosphate + geranylgeranyl diphosphate (highest specific activity is observed using geranyl diphosphate as an allylic substrate. For all allylic substrates tested, EuFPS2 shows higher chain elongation activity than does EuFSP1. Depending on the pH, the metal ion cofactor, and the cofactor concentration, EuFPS2 accumulates geranyl diphosphate as an intermediate product at a constant rate, whereas EuFPS1 synthesizes little geranyl diphosphate) [Kajiura 2017]; dimethylallyl diphosphate + isopentenyl diphosphate -> diphosphate + geranyl diphosphate (highest specific activity is observed using geranyl diphosphate as an allylic substrate. For all allylic substrates tested, EuFPS2 shows higher chain elongation activity than does EuFSP1. Depending on the pH, the metal ion cofactor, and the cofactor concentration, EuFPS2 accumulates geranyl diphosphate as an intermediate product at a constant rate, whereas EuFPS1 synthesizes little geranyl diphosphate) [Kajiura 2017]; geranyl diphosphate + isopentenyl diphosphate -> diphosphate + (2E,6E)-farnesyl diphosphate (highest specific activity is observed using geranyl diphosphate as an allylic substrate. For all allylic substrates tested, EuFPS2 shows higher chain elongation activity than does EuFSP1. Depending on the pH, the metal ion cofactor, and the cofactor concentration, EuFPS2 accumulates geranyl diphosphate as an intermediate product at a constant rate, whereas EuFPS1 synthesizes little geranyl diphosphate) [Kajiura 2017]
Metals and ions in Eucommia ulmoides: Ca2+ (the enzyme requires Mg2+ and is inactive in the absence of metal. Optimal concentration of Mg2+ is 0.1 mM. Co2+ and Mn2+ activate the synthesis of farnesyl diphosphat at lower concentrations (0.005-0.05 mM) than does Mg2+ (0.05-0.5 mM). The enzyme also utilizes Ca2+, Ni2+, and Zn2+ as cofactors, but only at low concentrations (0.001-0.05 mM)) [Kajiura 2017]; Co2+ (the enzyme requires Mg2+ and is inactive in the absence of metal. Optimal concentration of Mg2+ is 0.1 mM. Co2+ and Mn2+ activate the synthesis of farnesyl diphosphat at lower concentrations (0.005-0.05 mM) than does Mg2+ (0.05-0.5 mM). The enzyme also utilizes Ca2+, Ni2+, and Zn2+ as cofactors, but only at low concentrations (0.001-0.05 mM)) [Kajiura 2017]; Mg2+ (the enzyme requires Mg2+ and is inactive in the absence of metal. Optimal concentration of Mg2+ is 0.1 mM. Co2+ and Mn2+ activate the synthesis of farnesyl diphosphat at lower concentrations (0.005-0.05 mM) than does Mg2+ (0.05-0.5 mM). The enzyme also utilizes Ca2+, Ni2+, and Zn2+ as cofactors, but only at low concentrations (0.001-0.05 mM)) [Kajiura 2017]; Mn2+ (the enzyme requires Mg2+ and is inactive in the absence of metal. Optimal concentration of Mg2+ is 0.1 mM. Co2+ and Mn2+ activate the synthesis of farnesyl diphosphat at lower concentrations (0.005-0.05 mM) than does Mg2+ (0.05-0.5 mM). The enzyme also utilizes Ca2+, Ni2+, and Zn2+ as cofactors, but only at low concentrations (0.001-0.05 mM)) [Kajiura 2017]; Ni2+ (the enzyme requires Mg2+ and is inactive in the absence of metal. Optimal concentration of Mg2+ is 0.1 mM. Co2+ and Mn2+ activate the synthesis of farnesyl diphosphat at lower concentrations (0.005-0.05 mM) than does Mg2+ (0.05-0.5 mM). The enzyme also utilizes Ca2+, Ni2+, and Zn2+ as cofactors, but only at low concentrations (0.001-0.05 mM)) [Kajiura 2017]; Zn2+ (the enzyme requires Mg2+ and is inactive in the absence of metal. Optimal concentration of Mg2+ is 0.1 mM. Co2+ and Mn2+ activate the synthesis of farnesyl diphosphat at lower concentrations (0.005-0.05 mM) than does Mg2+ (0.05-0.5 mM). The enzyme also utilizes Ca2+, Ni2+, and Zn2+ as cofactors, but only at low concentrations (0.001-0.05 mM)) [Kajiura 2017]
Inhibitors (-) in Eucommia ulmoides: isopentenyl diphosphate [Kajiura 2017]
Ki in Eucommia ulmoides: 0.102 mM for isopentenyl diphosphate (fixed substrate: dimethylallyl diphosphate, enzyme EuFPS1, substrate: dimethylallyl diphosphate, fixed substrate: isopentenyl diphosphate, enzyme EuFPS1, pH 7.0, 25°C) [Kajiura 2017]; 0.1052 mM for isopentenyl diphosphate (fixed substrate: dimethylallyl diphosphate, enzyme EuFPS2, substrate: isopentenyl diphosphate, fixed substrate: dimethylallyl diphosphate, enzyme EuFPS2, pH 7.0, 25°C) [Kajiura 2017]; 0.1187 mM for isopentenyl diphosphate (fixed substrate: dimethylallyl diphosphate, enzyme EuFPS1, substrate: dimethylallyl diphosphate, fixed substrate: isopentenyl diphosphate, enzyme EuFPS2, pH 7.0, 25°C) [Kajiura 2017]; 0.1264 mM for isopentenyl diphosphate (fixed substrate: dimethylallyl diphosphate, enzyme EuFPS1, substrate: isopentenyl diphosphate, fixed substrate: dimethylallyl diphosphate, enzyme EuFPS1, pH 7.0, 25°C) [Kajiura 2017]; 0.2249 mM for isopentenyl diphosphate (fixed substrate: dimethylallyl diphosphate, enzyme EuFPS1, substrate: isopentenyl diphosphate, fixed substrate: geranyl diphosphate, enzyme EuFPS2, pH 7.0, 25°C) [Kajiura 2017]; 0.2373 mM for isopentenyl diphosphate (fixed substrate: dimethylallyl diphosphate, enzyme EuFPS1, substrate: isopentenyl diphosphate, fixed substrate: farnesyl diphosphate, enzyme EuFPS1, pH 7.0, 25°C) [Kajiura 2017]; 0.2473 mM for isopentenyl diphosphate (fixed substrate: dimethylallyl diphosphate, enzyme EuFPS1, substrate: isopentenyl diphosphate, fixed substrate: geranyl diphosphate, enzyme EuFPS1, pH 7.0, 25°C) [Kajiura 2017]; 0.2673 mM for isopentenyl diphosphate (fixed substrate: dimethylallyl diphosphate, enzyme EuFPS1, substrate: isopentenyl diphosphate, fixed substrate: farnesyl diphosphate, enzyme EuFPS2, pH 7.0, 25°C) [Kajiura 2017]
KM in Eucommia ulmoides: 0.0082 mM for dimethylallyl diphosphate (fixed substrate: isopentenyl diphosphate, enzyme EuFPS2, pH 7.0, 25°C) [Kajiura 2017]; 0.0097 mM for geranyl diphosphate (fixed substrate: isopentenyl diphosphate, enzyme EuFPS1, pH 7.0, 25°C) [Kajiura 2017]; 0.011 mM for geranyl diphosphate (fixed substrate: isopentenyl diphosphate, enzyme EuFPS2, pH 7.0, 25°C) [Kajiura 2017]; 0.0146 mM for isopentenyl diphosphate (fixed substrate: dimethylallyl diphosphate, enzyme EuFPS2, pH 7.0, 25°C) [Kajiura 2017]; 0.0202 mM for isopentenyl diphosphate (fixed substrate: farnesyl diphosphate, enzyme EuFPS2, pH 7.0, 25°C) [Kajiura 2017]; 0.028 mM for isopentenyl diphosphate (fixed substrate: farnesyl diphosphate, enzyme EuFPS1, pH 7.0, 25°C) [Kajiura 2017]; 0.0298 mM for isopentenyl diphosphate (fixed substrate: dimethylallyl diphosphate, enzyme EuFPS1, pH 7.0, 25°C) [Kajiura 2017]; 0.0302 mM for isopentenyl diphosphate (fixed substrate: dimethylallyl diphosphate, enzyme EuFPS2, pH 7.0, 25°C) [Kajiura 2017]; 0.0309 mM for dimethylallyl diphosphate (fixed substrate: isopentenyl diphosphate, enzyme EuFPS1, pH 7.0, 25°C) [Kajiura 2017]; 0.0483 mM for isopentenyl diphosphate (fixed substrate: dimethylallyl diphosphate, enzyme EuFPS1, pH 7.0, 25°C) [Kajiura 2017]; 0.187 mM for (2E,6E)-farnesyl diphosphate (fixed substrate: isopentenyl diphosphate, enzyme EuFPS2, pH 7.0, 25°C) [Kajiura 2017]; 0.275 mM for (2E,6E)-farnesyl diphosphate (fixed substrate: isopentenyl diphosphate, enzyme EuFPS1, pH 7.0, 25°C) [Kajiura 2017]
Function in Eucommia ulmoides: physiological function (essential enzyme in the biosynthesis of prenyl precursors for the production of primary and secondary metabolites, including sterols, dolichols, carotenoids and ubiquinones, and for the modification of proteins) [Kajiura 2017]
Molecular weight in Eucommia ulmoides: 40000 Da (SDS-PAGE) [Kajiura 2017]
pH optimum in Eucommia ulmoides: 7-10 (enzyme EuFPS1) [Kajiura 2017]; 7-9.5 (enzyme EuFPS2) [Kajiura 2017]
Temperature optimum in Eucommia ulmoides: 20-30 °C (enzyme EuFPS1) [Kajiura 2017]; 20-30 °C (enzyme EuFPS2) [Kajiura 2017]
Thermal stability in Eucommia ulmoides: 25 °C (1 h, stable. Activity dramatically decreases at higher temperatures) [Kajiura 2017]
Cloning in Eucommia ulmoides: expression in Escherichia coli as His-tagged protein [Kajiura 2017]
Purification in Eucommia ulmoides: purified by Co2+ affinity chromatography [Kajiura 2017]
Names used in Eucommia ulmoides: EuFPS1 [Kajiura 2017]; EuFPS2 [Kajiura 2017]

Protein in Plasmodium falciparum: PF3D7_1128400 (Q8II79) (gene PF3D7_1128400) [Jordao 2013]; PF3D7_1128400 (Q8II79) [Gisselberg 2018]
Natural substrates and products in Plasmodium falciparum: a bifunctional enzyme farnesyl diphosphate/geranylgeranyl diphosphate synthase exists in Plasmodium falciparum [Jordao 2013]; (2E,6E)-farnesyl diphosphate + isopentenyl diphosphate -> diphosphate + geranylgeranyl diphosphate (bifunctional farnesyl/geranylgeranyl diphosphate synthase) [Gisselberg 2018]; geranyl diphosphate + isopentenyl diphosphate -> diphosphate + (2E,6E)-farnesyl diphosphate (reaction of EC 2.5.1.10, bifunctional farnesyl/geranylgeranyl diphosphate synthase) [Gisselberg 2018]
Substrates and products in Plasmodium falciparum: (2E,6E)-farnesyl diphosphate + isopentenyl diphosphate -> diphosphate + geranylgeranyl diphosphate [Jordao 2013]; dimethylallyl diphosphate + 2 isopentenyl diphosphate -> 2 diphosphate + (2Z,6Z)-farnesyl diphosphate (the enzyme also performs the synthesis of farnesyl diphosphate from dimethylallyl diphosphate and isopentenyl diphosphate, reaction of EC 2.5.1.92) [Jordao 2013]; geranyl diphosphate + isopentenyl diphosphate -> diphosphate + (2E,6E)-farnesyl diphosphate (the enzyme also performs the synthesis of farnesyl diphosphate from geranyl diphosphate and isopentenyl diphosphate, reaction of EC 2.5.1.10) [Jordao 2013]; product identification by thin layer chromatography and mass spectrometry [Jordao 2013]
Metals and ions in Plasmodium falciparum: Mg2+ (required) [Jordao 2013]
Inhibitors (-) in Plasmodium falciparum: the enzyme is inhibited by nitrogen-containing bisphosphonates [Jordao 2013]; risedronate (competitive inhibitor) [Jordao 2013]; MMV019313 (the inhibitor is highly selective for Plasmodium falciparum FPPS/GGPPS and shows no activity against human farnesyl diphosphate synthase or geranylgeranyl diphosphate synthase. Inhibition of the bifunctional farnesyl/geranylgeranyl diphosphate synthase by MMV019313, but not bisphosphonates, is disrupted in an S228T variant, demonstrating that MMV019313 and bisphosphonates have distinct modes-of-inhibition. Inhibition occurs via a new small molecule binding site) [Gisselberg 2018]
Ki in Plasmodium falciparum: inhibition kinetics [Jordao 2013]
IC50 in Plasmodium falciparum: 0.0013 mM for risedronate (pH 7.5, 37°C, recombinant enzyme, versus FPP/IPP) [Jordao 2013]; 0.01 mM for risedronate (pH 7.5, 37°C, recombinant enzyme, versus GPP/IPP) [Jordao 2013]
KM in Plasmodium falciparum: Michaelis-Menten kinetics [Jordao 2013]; 0.00081 mM for isopentenyl diphosphate (pH 7.5, 37°C, recombinant enzyme, with geranyl diphosphate) [Jordao 2013]; 0.002 mM for isopentenyl diphosphate (pH 7.5, 37°C, recombinant enzyme, with dimethylallyl diphosphate) [Jordao 2013]; 0.0021 mM for (2E,6E)-farnesyl diphosphate (pH 7.5, 37°C, recombinant enzyme, with isopentenyl diphosphate) [Jordao 2013]; 0.0024 mM for isopentenyl diphosphate (pH 7.5, 37°C, recombinant enzyme, with (2E,6E)-farnesyl diphosphate) [Jordao 2013]; 0.0078 mM for geranyl diphosphate (pH 7.5, 37°C, recombinant enzyme, with isopentenyl diphosphate) [Jordao 2013]; 0.068 mM for dimethylallyl diphosphate (pH 7.5, 37°C, recombinant enzyme, with isopentenyl diphosphate) [Jordao 2013]
Function in Plasmodium falciparum: physiological function (the enzyme is a key enzyme in the metabolism of virtually all isoprenoids and it interconnects the 5-carbon moiety isoprenoid synthesis with the mid- or long-chained compound synthesis. The synthesis of farnesyl diphosphate and geranylgeranyl diphosphate is required for the biosynthesis of ubiquinone, dolichol, carotenoids, menaquinone, tocopherol, and protein prenylation) [Jordao 2013]; drug target (antimalarial drug target) [Gisselberg 2018]; metabolism (the bifunctional farnesyl/geranylgeranyl diphosphate synthase (FPPS/GGPPS) is a key branchpoint enzyme in isoprenoid biosynthesis in Plasmodium falciparum (malaria) parasites) [Gisselberg 2018]
Source tissue in Plasmodium falciparum: the enzyme is constitutively expressed in all stages during the asexual intra-erythrocytic cycle of Plasmodium falciparum, overview [Jordao 2013]
Variants in Plasmodium falciparum: s228T (inhibition of the bifunctional farnesyl/geranylgeranyl diphosphate synthase by MMV019313, but not bisphosphonates, is disrupted in an S228T variant) [Gisselberg 2018]
Subunits in Plasmodium falciparum: x * 70000, about, recombinant GST-tagged enzyme, SDS-PAGE [Jordao 2013]
Molecular weight in Plasmodium falciparum: 70000 Da [Jordao 2013]
pH optimum in Plasmodium falciparum: 7.4-7.5 (assay at) [Jordao 2013]
Temperature optimum in Plasmodium falciparum: 37 °C (assay at) [Jordao 2013]
Cloning in Plasmodium falciparum: gene PF3D7_1128400, DNA and amino acid sequence determination and analysis, recombinant expression of GST-tagged enzyme in Escherichia coli strain BL21(DE3+) pLys RIL [Jordao 2013]
Purification in Plasmodium falciparum: recombinant GST-tagged enzyme from Escherichia coli strain BL21(DE3+) pLys RIL by glutathione affinity chromatography to homogeneity [Jordao 2013]
Application in Plasmodium falciparum: drug development (the enzyme possibly represents an attractive drug target for the development of selective inhibitors aiming the erythrocytic stages of Plasmodium falciparum and development of more potent bisphosphonate-based inhibitors selectivity targeting this key point of the plasmodial isoprenoid metabolism) [Jordao 2013]
Names used in Plasmodium falciparum: farnesyl diphosphate/geranylgeranyl diphosphate synthase [Jordao 2013]; cf. EC 2.5.1.92 and EC 2.5.1.10 [Jordao 2013]; PfFPPS [Jordao 2013]; PfGGPPS [Jordao 2013]; bifunctional farnesyl/geranylgeranyl diphosphate synthase [Gisselberg 2018]; FPPS/GGPPS [Gisselberg 2018]

References:
[Ohnuma 1996] Ohnuma, S.i.; Hirooka, K.; Hemmi, H.; Ishida, C.; Ohto, C.; Nishino, T. Conversion of product specificity of archaebacterial geranylgeranyl-diphosphate synthase. Identification of essential amino acid residues for chain length determination of prenyltransferase reaction (1996), J. Biol. Chem., 271, 18831-18837.
[Ohnuma 1998] Ohnuma, S.i.; Hemmi, H.; Koyama, T.; Ogura, K.; Nishino, T. Recognition of allylic substrates in Sulfolobus acidocaldarius geranylgeranyl diphosphate synthase: analysis using mutated enzymes and artificial allylic substrates (1998), J. Biochem., 123, 1036-1040.
[Ohnuma 1997a] Ohnuma, S.I.; Hirooka, K.; Ohto, C.; Nishino, T. Conversion from archaeal geranylgeranyl diphosphate synthase to farnesyl diphosphate synthase. Two amino acids before the first aspartate-rich motif solely determine eukaryotic farnesyl diphosphate synthase activity (1997), J. Biol. Chem., 272, 5192-5198.
[Ohto 1998] Ohto, C.; Nakane, H.; Hemmi, H.; Ohnuma, S.I.; Obata, S.; Nishino, T. Overexpression of an archaeal geranylgeranyl diphosphate synthase in Escherichia coli cells (1998), Biosci. Biotechnol. Biochem., 62, 1243-1246.
[Fukusaki 2003] Fukusaki, E.I.; Nishikawa, T.; Kato, K.; Shinmyo, A.; Hemmi, H.; Nishino, T.; Kobayashi, A. Introduction of the archaebacterial geranylgeranyl pyrophosphate synthase gene into Chlamydomonas reinhardtii chloroplast (2003), J. Biosci. Bioeng., 95, 283-287.
[Noike 2009] Noike, M.; Katagiri, T.; Nakayama, T.; Nishino, T.; Hemmi, H. Effect of mutagenesis at the region upstream from the G(Q/E) motif of three types of geranylgeranyl diphosphate synthase on product chain-length (2009), J. Biosci. Bioeng., 107, 235-239.
[Ohnuma 1994] Ohnuma, S.; Suzuki, M.; Nishino, T. Archaebacterial ether-linked lipid biosynthetic gene. Expression cloning, sequencing, and characterization of geranylgeranyl diphosphate synthase (1994), J. Biol. Chem., 269, 14792-14797.
[Hirooka 2000] Hirooka, K.; Kato, T.; Matsu-ura, J.; Hemmi, H.; Nishino, T. The role of histidine-114 of Sulfolobus acidocaldarius geranylgeranyl diphosphate synthase in chain-length determination (2000), FEBS Lett., 481, 68-72.
[Ohnuma 1997b] Ohnuma, S.; Hemmi, H.; Ohto, C.; Nakane, H.; Nishino, T. Effects of random mutagenesis in a putative substrate-binding domain of geranylgeranyl diphosphate synthase upon intermediate formation and substrate specificity (1997), J. Biochem., 121, 696-704.
[Heider 2014] Heider, S.A.; Peters-Wendisch, P.; Beekwilder, J.; Wendisch, V.F. IdsA is the major geranylgeranyl pyrophosphate synthase involved in carotenogenesis in Corynebacterium glutamicum (2014), FEBS J., 281, 4906-4920.
[Jordao 2013] Jordao, F.M.; Gabriel, H.B.; Alves, J.M.; Angeli, C.B.; Bifano, T.D.; Breda, A.; de Azevedo, M.F.; Basso, L.A.; Wunderlich, G.; Kimura, E.A.; Katzin, A.M. Cloning and characterization of bifunctional enzyme farnesyl diphosphate/geranylgeranyl diphosphate synthase from Plasmodium falciparum (2013), Malar. J., 12, 184.
[Kajiura 2017] Kajiura, H.; Suzuki, N.; Tokumoto, Y.; Yoshizawa, T.; Takeno, S.; Fujiyama, K.; Kaneko, Y.; Matsumura, H.; Nakazawa, Y. Two Eucommia farnesyl diphosphate synthases exhibit distinct enzymatic properties leading to end product preferences (2017), Biochimie, 139, 95-106 .
[Gisselberg 2018] Gisselberg, J.E.; Herrera, Z.; Orchard, L.M.; Llinas, M.; Yeh, E. Specific inhibition of the bifunctional farnesyl/geranylgeranyl diphosphate synthase in Malaria parasites via a new small-molecule binding site (2018), Cell Chem. Biol., 25, 185-193 .